A compound

## Properties
- Formula: C8H14O2
- Exact mass: 142.0994
- Mol weight: 142.1956

## Classification
- Lipids > FA  Fatty acyls > FA07 Fatty esters > FA0701 Wax monoesters

Name of this compound: Allyl isovalerate
KEGG compound C19318

## Cross-references
- CAS: 2835-39-4
- PubChem: 124489990
- ChEBI: 82380
- LIPIDMAPS: LMFA07010742
